ELANE (elastase, neutrophil expressed)
Signalling relations curated in SPIKE. Organism: Homo sapiens.

- Upstream: CEBPA activates (+) ELANE by transcription regulation [Rosmarin 2005, PMID 15676205]
- Upstream: RUNX1 activates (+) ELANE by transcription regulation [Rosmarin 2005, PMID 15676205]
- Upstream: SPI1 regulates (effect not stated) ELANE by transcription regulation [Srikanth 1998, PMID 9689920]
- Interacts with: SERPINA1 (Y2H) [PMID 16321984, 17145710]; GZMB [PMID 9404514]; SERPINE1 (IP) [PMID 16713569]